Caption: Effects of prototypical oncogenes and tumor suppressor genes on major metabolic processes. (PPP, pentose phosphate pathway; TCA, tricarboxylic acid cycle; OAA, oxaloacetate; α-KG, alpha-ketoglutarate).
Paper: The Many Facets of Tumor Heterogeneity: Is Metabolism Lagging Behind?. Sara Loponte, et al. Cancers (Basel). 2019 Oct;11(10):1574. PMC6826850, Figure 4
Pathway figure: Prototypical oncogenes and tumor suppressor genes on major metabolic processes
